MNXR168129: reaction in the MetaNetX namespace

Reaction: NADH + H(+) + 17beta-hydroxy-5alpha-androstan-3-one = 5alpha-androstane-3beta,17beta-diol + NAD(+)
Mass and charge balanced.
Compounds:
- NADH (MNXM10; chebi:57945), C21H27N7O14P2, charge -2, SMILES NC(=O)C1=CN([C@@H]2O[C@H](COP(=O)([O-])OP(=O)([O-])OC[C@H]3O[C@@H](N4C=NC5=C4N=CN=C5N)[C@H](O)[C@@H]3O)[C@@H](O)[C@H]2O)C=CC1
- H(+) (MNXM1; mnx:PROTON), H, charge 1, SMILES [H+]
- 17beta-hydroxy-5alpha-androstan-3-one (MNXM730284; chebi:16330), C19H30O2, charge 0, SMILES C[C@]12CCC(=O)C[C@@H]1CC[C@@H]1[C@@H]2CC[C@]2(C)[C@@H](O)CC[C@@H]12
- 5alpha-androstane-3beta,17beta-diol (MNXM1107882; chebi:18329), C19H32O2, charge 0, SMILES C[C@]12CC[C@H](O)C[C@@H]1CC[C@@H]1[C@@H]2CC[C@]2(C)[C@@H](O)CC[C@@H]12
- NAD(+) (MNXM8; chebi:57540), C21H26N7O14P2, charge -1, SMILES NC(=O)C1=CC=C[N+]([C@@H]2O[C@H](COP(=O)([O-])OP(=O)([O-])OC[C@H]3O[C@@H](N4C=NC5=C4N=CN=C5N)[C@H](O)[C@@H]3O)[C@@H](O)[C@H]2O)=C1

The same reaction in each source database:
- Rhea 42184: 5alpha-androstane-3beta,17beta-diol + NAD(+) = 17beta-hydroxy-5alpha-androstan-3-one + NADH + H(+)
